Increased, Thyroxine (T4) in serum leads to Altered, Amphibian metamorphosis
Key event relationship 2241, AOP-Wiki
Upstream event: Increased, Thyroxine (T4) in serum
Downstream event: Altered, Amphibian metamorphosis

Taxa (evidence): African clawed frog

Part of:
- Type II iodothyronine deiodinase (DIO2) inhibition leading to altered amphibian metamorphosis (AOP 190)